Temporal Phenotyping for Transitional Disease Progress: an Application to Epilepsy and Alzheimer’s Disease
Temporal Phenotyping for Transitional Disease Progress: an Application to Epilepsy and Alzheimer’s Disease. Yejin Kim, et al. J Biomed Inform. ;107:103462-103462. PMC7374015, F1

A spatial-temporal view of a patient’s progression pathway. Entities in the bag of each visit include a set of medications and diagnoses, which are subject to change from time to time. Dotted edges between visits indicate a transition in longitudinal view. Bidirectional edges within a visit indicate a co-occurrence in cross-sectional view.
